IL17F: innate immunity interactions
Curated in InnateDB. Organism: Homo sapiens.

- Complex of 3 interactors (physical association). solid phase assay, PMID 18684971
- Complex of 3 interactors (physical association). surface plasmon resonance, PMID 19838198
- IL17F interacts with Il17rc (physical association). fluorescence-activated cell sorting, epithelial cell, embryonic kidney cell line, PMID 17911633
- IL17RA interacts with IL17F (physical association). solid phase assay, PMID 18684971; surface plasmon resonance, PMID 19838198
- IL17RC interacts with IL17F (physical association). fluorescence-activated cell sorting, fibroblast, kidney cell line, PMID 17911633; solid phase assay, PMID 18684971; surface plasmon resonance, PMID 19838198